Relations of Homo sapiens WARS1 in PathBank, through Pathway Commons
These relations were computed from reaction records, so a cited paper may support only one of the underlying steps.

WARS1 catalyses a step that precedes the step catalysed by ADSL; AK1; AMPD1 [PMID 1373391, 1429593, 1761529, 9857047, 14660560]; APRT; ASNS; DARS1; ENPP1; EPRS1; NARS1; PRPS1L1; SEPHS2.